# L-ascorbate biosynthesis III (PWY-5521)

Organism: Pseudomonas aeruginosa PAO1
Source: PAMDB

## Proteins
L-sorbosone dehydrogenase (PA2414)

## Metabolites
L-ascorbate; H+; L-sorbosone+1,4-lactone; L-sorbosone; D-sorbitol; keto-L-sorbose